(S)-2,3-Epoxy-squalene = Lanosterol ( Steroids metabolism )

Organism: Homo sapiens
Source: INOH (Pathway Commons 12) MI0031684

Steps:

Step 1. Isomerization
(S)-2,3-Epoxy-squalene <=> Lanosterol
Takes place in: cell
Catalyst: LSS

Participating genes (1): LSS